# E2F4 (E2F transcription factor 4)

Organism: Homo sapiens
Source: PhosphoSitePlus regulatory sites

Modified sites with a known effect (2):
- S244 phosphorylation: QEASRPNsPQLTPTA | function: intracellular localization | process: cell cycle regulation; transcription, induced | PMID 23919615
- S384 phosphorylation: FAPLLRLsPPPGDHD | function: intracellular localization | process: cell cycle regulation; transcription, induced | PMID 23919615

Protein type: DNA-binding
UniProt: Q16254
